Organism: Gorilla gorilla
Source: miRTarBase
Content: experimentally tested microRNA to target interactions; genes are those of the organism named

Repressed targets with strong evidence (1):
- WNT2B (Wnt family member 2B): Luciferase reporter assay (site GCGGGAGCCCCGAGGGGCGGA, CGGG芒鈥犫橝ATT); PMID 23583221

microRNA: hsa-miR-324-3p
